Organism: Homo sapiens
Source: DisGeNet, disease

Members (18):
1. ATM, EPHA4, ERBB3, ERCC2, FANCC, FGFR3, HRAS, KDM6A, MDM4, MTOR, NOTCH1, NOTCH2, PEAK1, RB1, STAG2, TBL1XR1, TSC1, TTN

Category: Carcinoma of bladder